# Charged multivesicular body proteins
Organism: Homo sapiens
Source: HGNC, mainclass

Members (11):
- CHMP1A, CHMP1B, CHMP2A, CHMP2B, CHMP3, CHMP4A, CHMP4B, CHMP4C, CHMP5, CHMP6, CHMP7